Caption: Model for an inflammatory and hypoxic microsomal prostaglandin E synthase-1 (mPGES-1)-mediated pathway to respiratory depression and autoresuscitation failure. During a systemic immune response, the proinflammatory cytokine interleukin-1β (IL-1β) is released into the peripheral bloodstream. It binds to its receptor (IL-1R) located on endothelial cells of the blood–brain barrier (BBB). Activation of IL-1R induces the synthesis of PGH2 from arachidonic acid (AA) via COX-2 and the synthesis of prostaglandin E2 (PGE2) from PGH2 via the rate-limiting enzyme mPGES-1. Moreover, hypoxia in itself activates mPGES-1 and the activation is additive to that of IL-1R. PGE2 is released into the brain parenchyma and binds to its EP3R located in the respiratory control regions of the brainstem, e.g., nucleus of tractus solitarius (NTS) and the rostral ventrolateral medulla (RVLM). This results in depression of central respiration-related neurons and breathing, which may fatally decrease the ability to gasp and autoresuscitate during hypoxic events.
Paper: mPGES-1 and prostaglandin E2: vital role in inflammation, hypoxic response, and survival. Veronica Siljehav, et al. Pediatr Res. 2012 Nov;72(5):460-467. PMC3647218, F6
Pathway figure: Model for an inflammatory and hypoxic microsomal prostaglandin E synthase-1 (mPGES-1)-mediated pathway to respiratory depression and autoresuscitation failure
